# ACVR2B+BMPR1A
Organism: Homo sapiens
Identifier: complex of P36894_Q13705

Regulation collected from pathway and interaction resources:
GDF7 (Growth/differentiation factor 7) activates ACVR2B+BMPR1A [CellChatDB, CellPhoneDB, ICELLNET, KEGG-MEDICUS; PMID 26893264, 22710174, 27481709]
BMP2 (Bone morphogenetic protein 2) activates ACVR2B+BMPR1A [CellChatDB, CellPhoneDB, ICELLNET, KEGG-MEDICUS; PMID 26893264, 18436533]
BMP4 (Bone morphogenetic protein 4) activates ACVR2B+BMPR1A [CellChatDB, CellPhoneDB, ICELLNET, KEGG-MEDICUS; PMID 26893264, 18436533]
BMP5 (Bone morphogenetic protein 5) activates ACVR2B+BMPR1A [CellChatDB, CellPhoneDB, ICELLNET, KEGG-MEDICUS; PMID 26893264, 27481709]
BMP6 (Bone morphogenetic protein 6) activates ACVR2B+BMPR1A [CellChatDB, CellPhoneDB, ICELLNET, KEGG-MEDICUS; PMID 26893264, 27481709]
BMP7 (Bone morphogenetic protein 7) activates ACVR2B+BMPR1A [CellChatDB, CellPhoneDB, ICELLNET, KEGG-MEDICUS; PMID 26893264, 27481709]
BMP8A (Bone morphogenetic protein 8A) activates ACVR2B+BMPR1A [CellChatDB, CellPhoneDB, ICELLNET, KEGG-MEDICUS; PMID 26893264, 27481709]
BMP8B (Bone morphogenetic protein 8B) activates ACVR2B+BMPR1A [CellChatDB, ICELLNET, KEGG-MEDICUS; PMID 26893264, 27481709]
GDF5 (Growth/differentiation factor 5) activates ACVR2B+BMPR1A [CellChatDB, CellPhoneDB, ICELLNET, KEGG-MEDICUS; PMID 26893264, 27481709]
GDF6 (Growth/differentiation factor 6) activates ACVR2B+BMPR1A [CellChatDB, ICELLNET, KEGG-MEDICUS; PMID 26893264, 27481709]
Signalling regulators without a cited paper, each inhibits ACVR2B+BMPR1A: BAMBI [CellChatDB-cofactors]
Signalling regulators without a cited paper, each activates ACVR2B+BMPR1A: HFE, HJV, TFR2 [KEGG-MEDICUS]

Intercellular roles and location: adhesion, cell adhesion, cell surface, extracellular, intracellular, plasma membrane, plasma membrane transmembrane, receptor, transmembrane